# Excitatory amino acid transporter 5 (gene SLC1A7, UniProt O00341, HMDBP03198, locus 1p32.3); also called Retinal glutamate transporter, Solute carrier family 1 member 7

Organism: Homo sapiens
Location: Membrane; Multi-pass membrane protein
General function: Involved in sodium:dicarboxylate symporter activity
Specific function: Transports L-glutamate; the L-glutamate uptake is sodium- and voltage-dependent and chloride-independent. Its associated chloride conductance may participate in visual processing
Domains: SDF (PF00375)

## Associated metabolites
Chloride ion; Sodium; L-Glutamic acid (PMID 17139284, 17016423, 15128272, 9108121)

## Gene Ontology
Component: cell part; membrane
Function: sodium:dicarboxylate symporter activity; dicarboxylic acid transmembrane transporter activity; carboxylic acid transmembrane transporter activity; organic acid transmembrane transporter activity; substrate-specific transmembrane transporter activity; transmembrane transporter activity; transporter activity
Process: transport; establishment of localization; organic acid transport; carboxylic acid transport; dicarboxylic acid transport

## References
PMID 15489334, PMID 16710414, PMID 16959974, PMID 9108121